Curated chemical-gene interactions, Comparative Toxicogenomics Database (part 17 of 110)
Organism: Homo sapiens

- [NOG protein co-treated with Phenylmercuric Acetate co-treated with the compound co-treated with 4-(5-benzo(1,3)dioxol-5-yl-4-pyridin-2-yl-1H-imidazol-2-yl)benzamide] results in decreased expression of CFAP263 mRNA (PMID 27188386)
- [NOG protein co-treated with Valproic Acid co-treated with the compound co-treated with 4-(5-benzo(1,3)dioxol-5-yl-4-pyridin-2-yl-1H-imidazol-2-yl)benzamide] results in decreased expression of CFAP263 mRNA (PMID 27188386)
- [NOG protein co-treated with mercuric bromide co-treated with the compound co-treated with 4-(5-benzo(1,3)dioxol-5-yl-4-pyridin-2-yl-1H-imidazol-2-yl)benzamide] results in decreased expression of CFAP300 mRNA (PMID 27188386)
- [NOG protein co-treated with Phenylmercuric Acetate co-treated with the compound co-treated with 4-(5-benzo(1,3)dioxol-5-yl-4-pyridin-2-yl-1H-imidazol-2-yl)benzamide] results in decreased expression of CFAP300 mRNA (PMID 27188386)
- [NOG protein co-treated with Valproic Acid co-treated with the compound co-treated with 4-(5-benzo(1,3)dioxol-5-yl-4-pyridin-2-yl-1H-imidazol-2-yl)benzamide] results in increased expression of CFAP300 mRNA (PMID 27188386)
- [NOG protein co-treated with Vorinostat co-treated with the compound co-treated with 4-(5-benzo(1,3)dioxol-5-yl-4-pyridin-2-yl-1H-imidazol-2-yl)benzamide] results in increased expression of CFAP300 mRNA (PMID 27188386)
- [NOG protein co-treated with Valproic Acid co-treated with the compound co-treated with 4-(5-benzo(1,3)dioxol-5-yl-4-pyridin-2-yl-1H-imidazol-2-yl)benzamide] results in increased expression of CFAP44 mRNA (PMID 27188386)
- [NOG protein co-treated with Valproic Acid co-treated with the compound co-treated with 4-(5-benzo(1,3)dioxol-5-yl-4-pyridin-2-yl-1H-imidazol-2-yl)benzamide] results in increased expression of CFAP46 mRNA (PMID 27188386)
- [NOG protein co-treated with Valproic Acid co-treated with the compound co-treated with 4-(5-benzo(1,3)dioxol-5-yl-4-pyridin-2-yl-1H-imidazol-2-yl)benzamide] results in increased expression of CFAP69 mRNA (PMID 27188386)
- [NOG protein co-treated with Phenylmercuric Acetate co-treated with the compound co-treated with 4-(5-benzo(1,3)dioxol-5-yl-4-pyridin-2-yl-1H-imidazol-2-yl)benzamide] results in decreased expression of CFAP73 mRNA (PMID 27188386)
- [NOG protein co-treated with mercuric bromide co-treated with the compound co-treated with 4-(5-benzo(1,3)dioxol-5-yl-4-pyridin-2-yl-1H-imidazol-2-yl)benzamide] results in decreased expression of CFAP91 mRNA (PMID 27188386)
- [NOG protein co-treated with Panobinostat co-treated with the compound co-treated with 4-(5-benzo(1,3)dioxol-5-yl-4-pyridin-2-yl-1H-imidazol-2-yl)benzamide] results in decreased expression of CFAP91 mRNA (PMID 27188386)
- [NOG protein co-treated with p-Chloromercuribenzoic Acid co-treated with the compound co-treated with 4-(5-benzo(1,3)dioxol-5-yl-4-pyridin-2-yl-1H-imidazol-2-yl)benzamide] results in decreased expression of CFAP91 mRNA (PMID 27188386)
- [NOG protein co-treated with Phenylmercuric Acetate co-treated with the compound co-treated with 4-(5-benzo(1,3)dioxol-5-yl-4-pyridin-2-yl-1H-imidazol-2-yl)benzamide] results in decreased expression of CFAP91 mRNA (PMID 27188386)
- [NOG protein co-treated with trichostatin A co-treated with the compound co-treated with 4-(5-benzo(1,3)dioxol-5-yl-4-pyridin-2-yl-1H-imidazol-2-yl)benzamide] results in decreased expression of CFAP91 mRNA (PMID 27188386)
- [NOG protein co-treated with Valproic Acid co-treated with the compound co-treated with 4-(5-benzo(1,3)dioxol-5-yl-4-pyridin-2-yl-1H-imidazol-2-yl)benzamide] results in decreased expression of CFAP91 mRNA (PMID 27188386)
- [NOG protein co-treated with Valproic Acid co-treated with the compound co-treated with 4-(5-benzo(1,3)dioxol-5-yl-4-pyridin-2-yl-1H-imidazol-2-yl)benzamide] results in increased expression of CFAP92 mRNA (PMID 27188386)
- [NOG protein co-treated with entinostat co-treated with the compound co-treated with 4-(5-benzo(1,3)dioxol-5-yl-4-pyridin-2-yl-1H-imidazol-2-yl)benzamide] results in increased expression of CFAP95 mRNA (PMID 27188386)
- [NOG protein co-treated with Panobinostat co-treated with the compound co-treated with 4-(5-benzo(1,3)dioxol-5-yl-4-pyridin-2-yl-1H-imidazol-2-yl)benzamide] results in increased expression of CFAP95 mRNA (PMID 27188386)
- [NOG protein co-treated with Valproic Acid co-treated with the compound co-treated with 4-(5-benzo(1,3)dioxol-5-yl-4-pyridin-2-yl-1H-imidazol-2-yl)benzamide] results in increased expression of CFAP95 mRNA (PMID 27188386)
- [NOG protein co-treated with Vorinostat co-treated with the compound co-treated with 4-(5-benzo(1,3)dioxol-5-yl-4-pyridin-2-yl-1H-imidazol-2-yl)benzamide] results in increased expression of CFAP95 mRNA (PMID 27188386)
- [NOG protein co-treated with mercuric bromide co-treated with the compound co-treated with 4-(5-benzo(1,3)dioxol-5-yl-4-pyridin-2-yl-1H-imidazol-2-yl)benzamide] results in decreased expression of CFAP96 mRNA (PMID 27188386)
- [NOG protein co-treated with p-Chloromercuribenzoic Acid co-treated with the compound co-treated with 4-(5-benzo(1,3)dioxol-5-yl-4-pyridin-2-yl-1H-imidazol-2-yl)benzamide] results in decreased expression of CFAP96 mRNA (PMID 27188386)
- [NOG protein co-treated with Phenylmercuric Acetate co-treated with the compound co-treated with 4-(5-benzo(1,3)dioxol-5-yl-4-pyridin-2-yl-1H-imidazol-2-yl)benzamide] results in decreased expression of CFAP96 mRNA (PMID 27188386)
- [NOG protein co-treated with Phenylmercuric Acetate co-treated with the compound co-treated with 4-(5-benzo(1,3)dioxol-5-yl-4-pyridin-2-yl-1H-imidazol-2-yl)benzamide] results in decreased expression of CFAP97 mRNA (PMID 27188386)
- [NOG protein co-treated with Valproic Acid co-treated with the compound co-treated with 4-(5-benzo(1,3)dioxol-5-yl-4-pyridin-2-yl-1H-imidazol-2-yl)benzamide] results in decreased expression of CFAP97 mRNA (PMID 27188386)
- [NOG protein co-treated with entinostat co-treated with the compound co-treated with 4-(5-benzo(1,3)dioxol-5-yl-4-pyridin-2-yl-1H-imidazol-2-yl)benzamide] results in increased expression of CFD mRNA (PMID 27188386)
- [NOG protein co-treated with Valproic Acid co-treated with the compound co-treated with 4-(5-benzo(1,3)dioxol-5-yl-4-pyridin-2-yl-1H-imidazol-2-yl)benzamide] results in increased expression of CFD mRNA (PMID 27188386)
- [NOG protein co-treated with Valproic Acid co-treated with the compound co-treated with 4-(5-benzo(1,3)dioxol-5-yl-4-pyridin-2-yl-1H-imidazol-2-yl)benzamide] results in increased expression of CFDP1 mRNA (PMID 27188386)
- [NOG protein co-treated with trichostatin A co-treated with the compound co-treated with 4-(5-benzo(1,3)dioxol-5-yl-4-pyridin-2-yl-1H-imidazol-2-yl)benzamide] results in decreased expression of CFL2 mRNA (PMID 27188386)
- [NOG protein co-treated with entinostat co-treated with the compound co-treated with 4-(5-benzo(1,3)dioxol-5-yl-4-pyridin-2-yl-1H-imidazol-2-yl)benzamide] results in decreased expression of CFLAR mRNA (PMID 27188386)
- [NOG protein co-treated with Panobinostat co-treated with the compound co-treated with 4-(5-benzo(1,3)dioxol-5-yl-4-pyridin-2-yl-1H-imidazol-2-yl)benzamide] results in decreased expression of CFLAR mRNA (PMID 27188386)
- [NOG protein co-treated with Valproic Acid co-treated with the compound co-treated with 4-(5-benzo(1,3)dioxol-5-yl-4-pyridin-2-yl-1H-imidazol-2-yl)benzamide] results in decreased expression of CFLAR mRNA (PMID 27188386)
- [NOG protein co-treated with mercuric bromide co-treated with the compound co-treated with 4-(5-benzo(1,3)dioxol-5-yl-4-pyridin-2-yl-1H-imidazol-2-yl)benzamide] results in increased expression of CFTR mRNA (PMID 27188386)
- [NOG protein co-treated with p-Chloromercuribenzoic Acid co-treated with the compound co-treated with 4-(5-benzo(1,3)dioxol-5-yl-4-pyridin-2-yl-1H-imidazol-2-yl)benzamide] results in increased expression of CFTR mRNA (PMID 27188386)
- [NOG protein co-treated with Phenylmercuric Acetate co-treated with the compound co-treated with 4-(5-benzo(1,3)dioxol-5-yl-4-pyridin-2-yl-1H-imidazol-2-yl)benzamide] results in increased expression of CFTR mRNA (PMID 27188386)
- [NOG protein co-treated with Valproic Acid co-treated with the compound co-treated with 4-(5-benzo(1,3)dioxol-5-yl-4-pyridin-2-yl-1H-imidazol-2-yl)benzamide] results in increased expression of CFTR mRNA (PMID 27188386)
- [NOG protein co-treated with Phenylmercuric Acetate co-treated with the compound co-treated with 4-(5-benzo(1,3)dioxol-5-yl-4-pyridin-2-yl-1H-imidazol-2-yl)benzamide] results in increased expression of CGA mRNA (PMID 27188386)
- [NOG protein co-treated with Valproic Acid co-treated with the compound co-treated with 4-(5-benzo(1,3)dioxol-5-yl-4-pyridin-2-yl-1H-imidazol-2-yl)benzamide] results in increased expression of CGA mRNA (PMID 27188386)
- [NOG protein co-treated with entinostat co-treated with the compound co-treated with 4-(5-benzo(1,3)dioxol-5-yl-4-pyridin-2-yl-1H-imidazol-2-yl)benzamide] results in increased expression of CGAS mRNA (PMID 27188386)
- [NOG protein co-treated with methylmercuric chloride co-treated with the compound co-treated with 4-(5-benzo(1,3)dioxol-5-yl-4-pyridin-2-yl-1H-imidazol-2-yl)benzamide] results in increased expression of CGN mRNA (PMID 27188386)
- [NOG protein co-treated with Phenylmercuric Acetate co-treated with the compound co-treated with 4-(5-benzo(1,3)dioxol-5-yl-4-pyridin-2-yl-1H-imidazol-2-yl)benzamide] results in increased expression of CGN mRNA (PMID 27188386)
- [NOG protein co-treated with Valproic Acid co-treated with the compound co-treated with 4-(5-benzo(1,3)dioxol-5-yl-4-pyridin-2-yl-1H-imidazol-2-yl)benzamide] results in increased expression of CGN mRNA (PMID 27188386)
- [NOG protein co-treated with entinostat co-treated with the compound co-treated with 4-(5-benzo(1,3)dioxol-5-yl-4-pyridin-2-yl-1H-imidazol-2-yl)benzamide] results in increased expression of CGNL1 mRNA (PMID 27188386)
- [NOG protein co-treated with Panobinostat co-treated with the compound co-treated with 4-(5-benzo(1,3)dioxol-5-yl-4-pyridin-2-yl-1H-imidazol-2-yl)benzamide] results in increased expression of CGNL1 mRNA (PMID 27188386)
- [NOG protein co-treated with trichostatin A co-treated with the compound co-treated with 4-(5-benzo(1,3)dioxol-5-yl-4-pyridin-2-yl-1H-imidazol-2-yl)benzamide] results in increased expression of CGNL1 mRNA (PMID 27188386)
- [NOG protein co-treated with Valproic Acid co-treated with the compound co-treated with 4-(5-benzo(1,3)dioxol-5-yl-4-pyridin-2-yl-1H-imidazol-2-yl)benzamide] results in increased expression of CGNL1 mRNA (PMID 27188386)
- [NOG protein co-treated with trichostatin A co-treated with the compound co-treated with 4-(5-benzo(1,3)dioxol-5-yl-4-pyridin-2-yl-1H-imidazol-2-yl)benzamide] results in decreased expression of CGRRF1 mRNA (PMID 27188386)
- [NOG protein co-treated with entinostat co-treated with the compound co-treated with 4-(5-benzo(1,3)dioxol-5-yl-4-pyridin-2-yl-1H-imidazol-2-yl)benzamide] results in increased expression of CHAC1 mRNA (PMID 27188386)
- [NOG protein co-treated with mercuric bromide co-treated with the compound co-treated with 4-(5-benzo(1,3)dioxol-5-yl-4-pyridin-2-yl-1H-imidazol-2-yl)benzamide] results in increased expression of CHAC1 mRNA (PMID 27188386)
- [NOG protein co-treated with p-Chloromercuribenzoic Acid co-treated with the compound co-treated with 4-(5-benzo(1,3)dioxol-5-yl-4-pyridin-2-yl-1H-imidazol-2-yl)benzamide] results in increased expression of CHAC1 mRNA (PMID 27188386)
- [NOG protein co-treated with Phenylmercuric Acetate co-treated with the compound co-treated with 4-(5-benzo(1,3)dioxol-5-yl-4-pyridin-2-yl-1H-imidazol-2-yl)benzamide] results in increased expression of CHAC1 mRNA (PMID 27188386)
- [NOG protein co-treated with entinostat co-treated with the compound co-treated with 4-(5-benzo(1,3)dioxol-5-yl-4-pyridin-2-yl-1H-imidazol-2-yl)benzamide] results in increased expression of CHAC2 mRNA (PMID 27188386)
- [NOG protein co-treated with Valproic Acid co-treated with the compound co-treated with 4-(5-benzo(1,3)dioxol-5-yl-4-pyridin-2-yl-1H-imidazol-2-yl)benzamide] results in increased expression of CHAC2 mRNA (PMID 27188386)
- [NOG protein co-treated with methylmercuric chloride co-treated with the compound co-treated with 4-(5-benzo(1,3)dioxol-5-yl-4-pyridin-2-yl-1H-imidazol-2-yl)benzamide] results in increased expression of CHAF1A mRNA (PMID 27188386)
- [NOG protein co-treated with entinostat co-treated with the compound co-treated with 4-(5-benzo(1,3)dioxol-5-yl-4-pyridin-2-yl-1H-imidazol-2-yl)benzamide] results in increased expression of CHCHD10 mRNA (PMID 27188386)
- [NOG protein co-treated with Valproic Acid co-treated with the compound co-treated with 4-(5-benzo(1,3)dioxol-5-yl-4-pyridin-2-yl-1H-imidazol-2-yl)benzamide] results in increased expression of CHCHD10 mRNA (PMID 27188386)
- [NOG protein co-treated with trichostatin A co-treated with the compound co-treated with 4-(5-benzo(1,3)dioxol-5-yl-4-pyridin-2-yl-1H-imidazol-2-yl)benzamide] results in increased expression of CHCHD4 mRNA (PMID 27188386)
- [NOG protein co-treated with Valproic Acid co-treated with the compound co-treated with 4-(5-benzo(1,3)dioxol-5-yl-4-pyridin-2-yl-1H-imidazol-2-yl)benzamide] results in increased expression of CHCHD4 mRNA (PMID 27188386)
- [NOG protein co-treated with Valproic Acid co-treated with the compound co-treated with 4-(5-benzo(1,3)dioxol-5-yl-4-pyridin-2-yl-1H-imidazol-2-yl)benzamide] results in increased expression of CHCHD7 mRNA (PMID 27188386)
- [NOG protein co-treated with Phenylmercuric Acetate co-treated with the compound co-treated with 4-(5-benzo(1,3)dioxol-5-yl-4-pyridin-2-yl-1H-imidazol-2-yl)benzamide] results in decreased expression of CHD2 mRNA (PMID 27188386)
- [NOG protein co-treated with trichostatin A co-treated with the compound co-treated with 4-(5-benzo(1,3)dioxol-5-yl-4-pyridin-2-yl-1H-imidazol-2-yl)benzamide] results in decreased expression of CHD2 mRNA (PMID 27188386)
- [NOG protein co-treated with Valproic Acid co-treated with the compound co-treated with 4-(5-benzo(1,3)dioxol-5-yl-4-pyridin-2-yl-1H-imidazol-2-yl)benzamide] results in decreased expression of CHD2 mRNA (PMID 27188386)
- [NOG protein co-treated with Mercuric Chloride co-treated with the compound co-treated with 4-(5-benzo(1,3)dioxol-5-yl-4-pyridin-2-yl-1H-imidazol-2-yl)benzamide] results in decreased expression of CHD3 mRNA (PMID 27188386)
- [NOG protein co-treated with methylmercuric chloride co-treated with the compound co-treated with 4-(5-benzo(1,3)dioxol-5-yl-4-pyridin-2-yl-1H-imidazol-2-yl)benzamide] results in increased expression of CHD4 mRNA (PMID 27188386)
- [NOG protein co-treated with p-Chloromercuribenzoic Acid co-treated with the compound co-treated with 4-(5-benzo(1,3)dioxol-5-yl-4-pyridin-2-yl-1H-imidazol-2-yl)benzamide] results in decreased expression of CHD9 mRNA (PMID 27188386)
- [NOG protein co-treated with Valproic Acid co-treated with the compound co-treated with 4-(5-benzo(1,3)dioxol-5-yl-4-pyridin-2-yl-1H-imidazol-2-yl)benzamide] results in decreased expression of CHDH mRNA (PMID 27188386)
- Acetylcysteine inhibits the reaction [the compound results in increased phosphorylation of CHEK2 protein] (PMID 23274516)
- Caffeine inhibits the reaction [the compound results in increased phosphorylation of CHEK2 protein] (PMID 23274516)
- [NOG protein co-treated with belinostat co-treated with the compound co-treated with 4-(5-benzo(1,3)dioxol-5-yl-4-pyridin-2-yl-1H-imidazol-2-yl)benzamide] results in increased expression of CHGA mRNA (PMID 27188386)
- [NOG protein co-treated with entinostat co-treated with the compound co-treated with 4-(5-benzo(1,3)dioxol-5-yl-4-pyridin-2-yl-1H-imidazol-2-yl)benzamide] results in increased expression of CHGA mRNA (PMID 27188386)
- [NOG protein co-treated with Panobinostat co-treated with the compound co-treated with 4-(5-benzo(1,3)dioxol-5-yl-4-pyridin-2-yl-1H-imidazol-2-yl)benzamide] results in increased expression of CHGA mRNA (PMID 27188386)
- [NOG protein co-treated with Phenylmercuric Acetate co-treated with the compound co-treated with 4-(5-benzo(1,3)dioxol-5-yl-4-pyridin-2-yl-1H-imidazol-2-yl)benzamide] results in increased expression of CHGA mRNA (PMID 27188386)
- [NOG protein co-treated with Valproic Acid co-treated with the compound co-treated with 4-(5-benzo(1,3)dioxol-5-yl-4-pyridin-2-yl-1H-imidazol-2-yl)benzamide] results in increased expression of CHGB mRNA (PMID 27188386)
- [NOG protein co-treated with Valproic Acid co-treated with the compound co-treated with 4-(5-benzo(1,3)dioxol-5-yl-4-pyridin-2-yl-1H-imidazol-2-yl)benzamide] results in decreased expression of CHI3L1 mRNA (PMID 27188386)
- [NOG protein co-treated with Valproic Acid co-treated with the compound co-treated with 4-(5-benzo(1,3)dioxol-5-yl-4-pyridin-2-yl-1H-imidazol-2-yl)benzamide] results in decreased expression of CHIT1 mRNA (PMID 27188386)
- [NOG protein co-treated with mercuric bromide co-treated with the compound co-treated with 4-(5-benzo(1,3)dioxol-5-yl-4-pyridin-2-yl-1H-imidazol-2-yl)benzamide] results in increased expression of CHKA mRNA (PMID 27188386)
- [NOG protein co-treated with p-Chloromercuribenzoic Acid co-treated with the compound co-treated with 4-(5-benzo(1,3)dioxol-5-yl-4-pyridin-2-yl-1H-imidazol-2-yl)benzamide] results in increased expression of CHKA mRNA (PMID 27188386)
- [NOG protein co-treated with Phenylmercuric Acetate co-treated with the compound co-treated with 4-(5-benzo(1,3)dioxol-5-yl-4-pyridin-2-yl-1H-imidazol-2-yl)benzamide] results in increased expression of CHKA mRNA (PMID 27188386)
- [NOG protein co-treated with trichostatin A co-treated with the compound co-treated with 4-(5-benzo(1,3)dioxol-5-yl-4-pyridin-2-yl-1H-imidazol-2-yl)benzamide] results in increased expression of CHL1 mRNA (PMID 27188386)
- [NOG protein co-treated with Valproic Acid co-treated with the compound co-treated with 4-(5-benzo(1,3)dioxol-5-yl-4-pyridin-2-yl-1H-imidazol-2-yl)benzamide] results in increased expression of CHL1 mRNA (PMID 27188386)
- [NOG protein co-treated with Vorinostat co-treated with the compound co-treated with 4-(5-benzo(1,3)dioxol-5-yl-4-pyridin-2-yl-1H-imidazol-2-yl)benzamide] results in increased expression of CHL1 mRNA (PMID 27188386)
- [NOG protein co-treated with Phenylmercuric Acetate co-treated with the compound co-treated with 4-(5-benzo(1,3)dioxol-5-yl-4-pyridin-2-yl-1H-imidazol-2-yl)benzamide] results in increased expression of CHL1-AS2 mRNA (PMID 27188386)
- [NOG protein co-treated with Valproic Acid co-treated with the compound co-treated with 4-(5-benzo(1,3)dioxol-5-yl-4-pyridin-2-yl-1H-imidazol-2-yl)benzamide] results in increased expression of CHL1-AS2 mRNA (PMID 27188386)
- [NOG protein co-treated with Phenylmercuric Acetate co-treated with the compound co-treated with 4-(5-benzo(1,3)dioxol-5-yl-4-pyridin-2-yl-1H-imidazol-2-yl)benzamide] results in increased expression of CHM mRNA (PMID 27188386)
- [NOG protein co-treated with Valproic Acid co-treated with the compound co-treated with 4-(5-benzo(1,3)dioxol-5-yl-4-pyridin-2-yl-1H-imidazol-2-yl)benzamide] results in increased expression of CHM mRNA (PMID 27188386)
- [NOG protein co-treated with Phenylmercuric Acetate co-treated with the compound co-treated with 4-(5-benzo(1,3)dioxol-5-yl-4-pyridin-2-yl-1H-imidazol-2-yl)benzamide] results in increased expression of CHMP1B mRNA (PMID 27188386)
- [NOG protein co-treated with Phenylmercuric Acetate co-treated with the compound co-treated with 4-(5-benzo(1,3)dioxol-5-yl-4-pyridin-2-yl-1H-imidazol-2-yl)benzamide] results in increased expression of CHMP3 mRNA (PMID 27188386)
- [NOG protein co-treated with trichostatin A co-treated with the compound co-treated with 4-(5-benzo(1,3)dioxol-5-yl-4-pyridin-2-yl-1H-imidazol-2-yl)benzamide] results in increased expression of CHMP3 mRNA (PMID 27188386)
- [NOG protein co-treated with Valproic Acid co-treated with the compound co-treated with 4-(5-benzo(1,3)dioxol-5-yl-4-pyridin-2-yl-1H-imidazol-2-yl)benzamide] results in increased expression of CHMP3 mRNA (PMID 27188386)
- [NOG protein co-treated with mercuric bromide co-treated with the compound co-treated with 4-(5-benzo(1,3)dioxol-5-yl-4-pyridin-2-yl-1H-imidazol-2-yl)benzamide] results in increased expression of CHMP4C mRNA (PMID 27188386)
- [NOG protein co-treated with Phenylmercuric Acetate co-treated with the compound co-treated with 4-(5-benzo(1,3)dioxol-5-yl-4-pyridin-2-yl-1H-imidazol-2-yl)benzamide] results in increased expression of CHMP4C mRNA (PMID 27188386)
- [NOG protein co-treated with Phenylmercuric Acetate co-treated with the compound co-treated with 4-(5-benzo(1,3)dioxol-5-yl-4-pyridin-2-yl-1H-imidazol-2-yl)benzamide] results in decreased expression of CHN1 mRNA (PMID 27188386)
- [NOG protein co-treated with Phenylmercuric Acetate co-treated with the compound co-treated with 4-(5-benzo(1,3)dioxol-5-yl-4-pyridin-2-yl-1H-imidazol-2-yl)benzamide] results in increased expression of CHN2 mRNA (PMID 27188386)
- [NOG protein co-treated with trichostatin A co-treated with the compound co-treated with 4-(5-benzo(1,3)dioxol-5-yl-4-pyridin-2-yl-1H-imidazol-2-yl)benzamide] results in increased expression of CHN2 mRNA (PMID 27188386)
- [NOG protein co-treated with Valproic Acid co-treated with the compound co-treated with 4-(5-benzo(1,3)dioxol-5-yl-4-pyridin-2-yl-1H-imidazol-2-yl)benzamide] results in increased expression of CHN2 mRNA (PMID 27188386)
- [NOG protein co-treated with Vorinostat co-treated with the compound co-treated with 4-(5-benzo(1,3)dioxol-5-yl-4-pyridin-2-yl-1H-imidazol-2-yl)benzamide] results in increased expression of CHN2 mRNA (PMID 27188386)
- [NOG protein co-treated with belinostat co-treated with the compound co-treated with 4-(5-benzo(1,3)dioxol-5-yl-4-pyridin-2-yl-1H-imidazol-2-yl)benzamide] results in increased expression of CHODL mRNA (PMID 27188386)
- [NOG protein co-treated with entinostat co-treated with the compound co-treated with 4-(5-benzo(1,3)dioxol-5-yl-4-pyridin-2-yl-1H-imidazol-2-yl)benzamide] results in increased expression of CHODL mRNA (PMID 27188386)
- [NOG protein co-treated with mercuric bromide co-treated with the compound co-treated with 4-(5-benzo(1,3)dioxol-5-yl-4-pyridin-2-yl-1H-imidazol-2-yl)benzamide] results in increased expression of CHODL mRNA (PMID 27188386)
- [NOG protein co-treated with Panobinostat co-treated with the compound co-treated with 4-(5-benzo(1,3)dioxol-5-yl-4-pyridin-2-yl-1H-imidazol-2-yl)benzamide] results in increased expression of CHODL mRNA (PMID 27188386)
- [NOG protein co-treated with p-Chloromercuribenzoic Acid co-treated with the compound co-treated with 4-(5-benzo(1,3)dioxol-5-yl-4-pyridin-2-yl-1H-imidazol-2-yl)benzamide] results in increased expression of CHODL mRNA (PMID 27188386)
- [NOG protein co-treated with Valproic Acid co-treated with the compound co-treated with 4-(5-benzo(1,3)dioxol-5-yl-4-pyridin-2-yl-1H-imidazol-2-yl)benzamide] results in increased expression of CHODL mRNA (PMID 27188386)
- [NOG protein co-treated with mercuric bromide co-treated with the compound co-treated with 4-(5-benzo(1,3)dioxol-5-yl-4-pyridin-2-yl-1H-imidazol-2-yl)benzamide] results in increased expression of CHORDC1 mRNA (PMID 27188386)
- [NOG protein co-treated with p-Chloromercuribenzoic Acid co-treated with the compound co-treated with 4-(5-benzo(1,3)dioxol-5-yl-4-pyridin-2-yl-1H-imidazol-2-yl)benzamide] results in increased expression of CHORDC1 mRNA (PMID 27188386)
- [NOG protein co-treated with entinostat co-treated with the compound co-treated with 4-(5-benzo(1,3)dioxol-5-yl-4-pyridin-2-yl-1H-imidazol-2-yl)benzamide] results in increased expression of CHP2 mRNA (PMID 27188386)
- [NOG protein co-treated with trichostatin A co-treated with the compound co-treated with 4-(5-benzo(1,3)dioxol-5-yl-4-pyridin-2-yl-1H-imidazol-2-yl)benzamide] results in increased expression of CHPT1 mRNA (PMID 27188386)
- [NOG protein co-treated with Valproic Acid co-treated with the compound co-treated with 4-(5-benzo(1,3)dioxol-5-yl-4-pyridin-2-yl-1H-imidazol-2-yl)benzamide] results in increased expression of CHPT1 mRNA (PMID 27188386)
- [NOG protein co-treated with mercuric bromide co-treated with the compound co-treated with 4-(5-benzo(1,3)dioxol-5-yl-4-pyridin-2-yl-1H-imidazol-2-yl)benzamide] results in decreased expression of CHRDL1 mRNA (PMID 27188386)
- [NOG protein co-treated with p-Chloromercuribenzoic Acid co-treated with the compound co-treated with 4-(5-benzo(1,3)dioxol-5-yl-4-pyridin-2-yl-1H-imidazol-2-yl)benzamide] results in decreased expression of CHRDL1 mRNA (PMID 27188386)
- [NOG protein co-treated with Phenylmercuric Acetate co-treated with the compound co-treated with 4-(5-benzo(1,3)dioxol-5-yl-4-pyridin-2-yl-1H-imidazol-2-yl)benzamide] results in decreased expression of CHRDL1 mRNA (PMID 27188386)
- [NOG protein co-treated with trichostatin A co-treated with the compound co-treated with 4-(5-benzo(1,3)dioxol-5-yl-4-pyridin-2-yl-1H-imidazol-2-yl)benzamide] results in decreased expression of CHRDL1 mRNA (PMID 27188386)
- [NOG protein co-treated with belinostat co-treated with the compound co-treated with 4-(5-benzo(1,3)dioxol-5-yl-4-pyridin-2-yl-1H-imidazol-2-yl)benzamide] results in increased expression of CHRM3 mRNA (PMID 27188386)
- [NOG protein co-treated with entinostat co-treated with the compound co-treated with 4-(5-benzo(1,3)dioxol-5-yl-4-pyridin-2-yl-1H-imidazol-2-yl)benzamide] results in increased expression of CHRM3 mRNA (PMID 27188386)
- [NOG protein co-treated with Panobinostat co-treated with the compound co-treated with 4-(5-benzo(1,3)dioxol-5-yl-4-pyridin-2-yl-1H-imidazol-2-yl)benzamide] results in increased expression of CHRM3 mRNA (PMID 27188386)
- [NOG protein co-treated with trichostatin A co-treated with the compound co-treated with 4-(5-benzo(1,3)dioxol-5-yl-4-pyridin-2-yl-1H-imidazol-2-yl)benzamide] results in increased expression of CHRM3 mRNA (PMID 27188386)
- [NOG protein co-treated with Valproic Acid co-treated with the compound co-treated with 4-(5-benzo(1,3)dioxol-5-yl-4-pyridin-2-yl-1H-imidazol-2-yl)benzamide] results in increased expression of CHRM3 mRNA (PMID 27188386)
- [NOG protein co-treated with Vorinostat co-treated with the compound co-treated with 4-(5-benzo(1,3)dioxol-5-yl-4-pyridin-2-yl-1H-imidazol-2-yl)benzamide] results in increased expression of CHRM3 mRNA (PMID 27188386)
- [NOG protein co-treated with belinostat co-treated with the compound co-treated with 4-(5-benzo(1,3)dioxol-5-yl-4-pyridin-2-yl-1H-imidazol-2-yl)benzamide] results in increased expression of CHRNA3 mRNA (PMID 27188386)
- [NOG protein co-treated with entinostat co-treated with the compound co-treated with 4-(5-benzo(1,3)dioxol-5-yl-4-pyridin-2-yl-1H-imidazol-2-yl)benzamide] results in increased expression of CHRNA3 mRNA (PMID 27188386)
- [NOG protein co-treated with Panobinostat co-treated with the compound co-treated with 4-(5-benzo(1,3)dioxol-5-yl-4-pyridin-2-yl-1H-imidazol-2-yl)benzamide] results in increased expression of CHRNA3 mRNA (PMID 27188386)
- [NOG protein co-treated with Phenylmercuric Acetate co-treated with the compound co-treated with 4-(5-benzo(1,3)dioxol-5-yl-4-pyridin-2-yl-1H-imidazol-2-yl)benzamide] results in decreased expression of CHRNA3 mRNA (PMID 27188386)
- [NOG protein co-treated with Valproic Acid co-treated with the compound co-treated with 4-(5-benzo(1,3)dioxol-5-yl-4-pyridin-2-yl-1H-imidazol-2-yl)benzamide] results in increased expression of CHRNA3 mRNA (PMID 27188386)
- [NOG protein co-treated with Phenylmercuric Acetate co-treated with the compound co-treated with 4-(5-benzo(1,3)dioxol-5-yl-4-pyridin-2-yl-1H-imidazol-2-yl)benzamide] results in decreased expression of CHRNA5 mRNA (PMID 27188386)
- [NOG protein co-treated with trichostatin A co-treated with the compound co-treated with 4-(5-benzo(1,3)dioxol-5-yl-4-pyridin-2-yl-1H-imidazol-2-yl)benzamide] results in decreased expression of CHRNA5 mRNA (PMID 27188386)
- [NOG protein co-treated with entinostat co-treated with the compound co-treated with 4-(5-benzo(1,3)dioxol-5-yl-4-pyridin-2-yl-1H-imidazol-2-yl)benzamide] results in increased expression of CHRNB4 mRNA (PMID 27188386)
- [NOG protein co-treated with entinostat co-treated with the compound co-treated with 4-(5-benzo(1,3)dioxol-5-yl-4-pyridin-2-yl-1H-imidazol-2-yl)benzamide] results in increased expression of CHST15 mRNA (PMID 27188386)
- [NOG protein co-treated with Panobinostat co-treated with the compound co-treated with 4-(5-benzo(1,3)dioxol-5-yl-4-pyridin-2-yl-1H-imidazol-2-yl)benzamide] results in increased expression of CHST15 mRNA (PMID 27188386)
- [NOG protein co-treated with Phenylmercuric Acetate co-treated with the compound co-treated with 4-(5-benzo(1,3)dioxol-5-yl-4-pyridin-2-yl-1H-imidazol-2-yl)benzamide] results in increased expression of CHST15 mRNA (PMID 27188386)
- [NOG protein co-treated with trichostatin A co-treated with the compound co-treated with 4-(5-benzo(1,3)dioxol-5-yl-4-pyridin-2-yl-1H-imidazol-2-yl)benzamide] results in increased expression of CHST15 mRNA (PMID 27188386)
- [NOG protein co-treated with Valproic Acid co-treated with the compound co-treated with 4-(5-benzo(1,3)dioxol-5-yl-4-pyridin-2-yl-1H-imidazol-2-yl)benzamide] results in increased expression of CHST15 mRNA (PMID 27188386)
- [NOG protein co-treated with Valproic Acid co-treated with the compound co-treated with 4-(5-benzo(1,3)dioxol-5-yl-4-pyridin-2-yl-1H-imidazol-2-yl)benzamide] results in increased expression of CHST2 mRNA (PMID 27188386)
- [NOG protein co-treated with entinostat co-treated with the compound co-treated with 4-(5-benzo(1,3)dioxol-5-yl-4-pyridin-2-yl-1H-imidazol-2-yl)benzamide] results in increased expression of CHST4 mRNA (PMID 27188386)
- [NOG protein co-treated with Panobinostat co-treated with the compound co-treated with 4-(5-benzo(1,3)dioxol-5-yl-4-pyridin-2-yl-1H-imidazol-2-yl)benzamide] results in increased expression of CHST4 mRNA (PMID 27188386)

Compound: dorsomorphin (MeSH C516138)
